Reaction: D-phosphoglycerate 2,3-phosphomutase
KEGG reaction R01518

[Equation]
2-Phospho-D-glycerate <=> 3-Phospho-D-glycerate

[Compounds]
3-Phospho-D-glycerate (C00197, C3H7O7P)
2-Phospho-D-glycerate (C00631, C3H7O7P)

[Substrate-product pairs]
3-Phospho-D-glycerate / 2-Phospho-D-glycerate (RC00536)

[Pathways]
Glycolysis / Gluconeogenesis (map00010)
Glycine, serine and threonine metabolism (map00260)
Methane metabolism (map00680)
Metabolic pathways (map01100)
Biosynthesis of secondary metabolites (map01110)
Microbial metabolism in diverse environments (map01120)
Carbon metabolism (map01200)
Biosynthesis of amino acids (map01230)

[Modules]
Glycolysis (Embden-Meyerhof pathway), glucose => pyruvate (M00001)
Glycolysis, core module involving three-carbon compounds (M00002)
Gluconeogenesis, oxaloacetate => fructose-6P (M00003)

[Enzymes]
phosphoglycerate mutase (2,3-diphosphoglycerate-dependent) (EC 5.4.2.11)
phosphoglycerate mutase (2,3-diphosphoglycerate-independent) (EC 5.4.2.12)

[Orthologs]
2,3-bisphosphoglycerate-dependent phosphoglycerate mutase (PGAM, gpmA, K01834): human PGAM4, PGAM1, PGAM2; budding yeast GPM2, GPM1, GPM3; Arabidopsis AT1G22170, PGM; E. coli gpmA
bisphosphoglycerate/phosphoglycerate mutase (BPGM, K01837): human BPGM
2,3-bisphosphoglycerate-independent phosphoglycerate mutase (gpmI, K15633): Arabidopsis iPGAM1, iPGAM2; E. coli gpmM
2,3-bisphosphoglycerate-dependent phosphoglycerate mutase (gpmB, K15634): Arabidopsis AT3G50520; E. coli ytjC
2,3-bisphosphoglycerate-independent phosphoglycerate mutase (apgM, K15635)

[Cross-references]
RHEA: 15904
